# A947
Type: synthetic organic

Targets:
SWI/SNF related BAF chromatin remodeling complex subunit ATPase 2 [SMARCA2] (binding; pKd 7.0; human; PMID 36357397)
SWI/SNF related BAF chromatin remodeling complex subunit ATPase 4 [SMARCA4] (binding; pKd 7.2; human; PMID 36357397)